Relations of Homo sapiens MACROH2A1 in Comparative Toxicogenomics Database, through Pathway Commons
Pathway Commons computed the links between genes from records about chemicals. Many just mean that two genes share a chemical or a treatment in the cited papers.

MACROH2A1 has its expression controlled by FGF2 [PMID 37664457]; INS [PMID 28628672]; NOG [PMID 27188386].
MACROH2A1 is affected by 2-amino-14,16-dimethyloctadecan-3-ol [PMID 32044396]; 3-isobutyl-1-methyl-7H-xanthine [PMID 28628672]; 4,4'-sulfonyldiphenol [PMID 28628672]; Arsenic [PMID 25304211, 35994080]; Bisphenol B [PMID 34186270]; CGP 52608 [PMID 28238834]; FR900359 [PMID 37730182]; Lactic Acid [PMID 30851411]; aflatoxin B1 [PMID 22100608]; belinostat [PMID 26272509, 27188386]; benzo[a]pyrene [PMID 27901495]; bisphenol A [PMID 28628672, 31601247, 37567409]; bisphenol F [PMID 34186270]; caffeine [PMID 35688186]; cisplatin [PMID 27594783]; dexamethasone [PMID 28628672]; disodium selenite [PMID 18175754]; dorsomorphin [PMID 27188386]; doxorubicin [PMID 29385562, 29803840]; entinostat [PMID 26272509, 27188386]; formaldehyde [PMID 23649840]; hydroquinone [PMID 35698848]; indometacin [PMID 28628672]; ivermectin [PMID 32959892]; lead(0) [PMID 28903495].
MACROH2A1 is affected by mercury dibromide [PMID 26272509, 27188386]; methyl methanesulfonate [PMID 23649840]; p-chloromercuribenzoic acid [PMID 26272509, 27188386]; panobinostat [PMID 26272509, 27188386]; paracetamol [PMID 22230336]; ribonucleotide; sodium arsenite [PMID 29319823, 34032870]; tert-butyl hydroperoxide [PMID 15336504]; trichostatin A [PMID 24935251, 26272509, 27188386]; valproic acid [PMID 19101580, 23179753, 24383497, 25979313, 26272509, 27188386 and 2 more]; vorinostat [PMID 27188386].
MACROH2A1 is in a complex with RORA.